Automatic matches of the figure's words to Homo sapiens gene names (unchecked): KRT16, PCSK1, ENPP1, PKD1, TPD52, KRT6B, KRT17, PCSK2, PKD2, CBX4, PKHD1, SLC2A11, MTOR, RPTOR, HIF1A, PRKAA1, PRKAA2, PRKAB1, PRKAB2, PRKAG1, PRKAG2, PRKAG3, NLRP3, PPARA, MIR17, PPARGC1A

Caption: Mitochondrial dysfunction as a central hub in polycystic kidney disease (PKD) pathogenesis. This schematic illustrates the complex network of mitochondrial abnormalities that drive cyst formation and renal fibrosis in PKD. Loss of polycystin-1 (PC1), polycystin-2 (PC2), or fibrocystin (FPC) disrupts primary cilia signaling, leading to reduced intracellular calcium (Ca2+). AMP-activated protein kinase (AMPK) inactivation results in activation of the mechanistic target of rapamycin complex 1 (mTORC1) and hypoxia-inducible factor 1-alpha (HIF-1α), which upregulate glucose transporter 1 (GLUT1) and promote glycolysis. Simultaneously, oxidative phosphorylation (OXPHOS), fatty acid oxidation (FAO), and their key regulators peroxisome proliferator-activated receptor alpha (PPARα) and PGC1α are suppressed. MicroRNA-17 (miR-17) further impairs mitochondrial metabolism. Damaged mitochondria produce excessive reactive oxygen species (ROS) and release mitochondrial DNA (mtDNA), activating the NLRP3 inflammasome and the cGAS-STING pathway, which drives inflammatory cytokine production. These events promote ferroptosis, impair mitophagy, and ultimately lead to renal fibrosis and cyst formation. Disrupted mitochondria-associated endoplasmic reticulum membranes (MAMs) contribute to Ca2+ dysregulation and mitochondrial dysfunction
Paper: The Role of Mitochondria in Polycystic Kidney Disease. Yuhe Wang, et al. Int J Mol Sci. 2026 Jun;27(11). PMC13257044, F1
Pathway figure: Mitochondrial dysfunction as a central hub in polycystic kidney disease (PKD) pathogenesis
